Reaction catalysed:
- (E)-caffeate + O2 = 3-(2-carboxyethenyl)-cis,cis-muconate + 2 H(+)
Rhea reactions: (E)-caffeate + O2 = 3-(2-carboxyethenyl)-cis,cis-muconate + 2 H(+) (RHEA:22216)

This is EC 1.13.11.22, caffeate 3,4-dioxygenase.
Class: Oxidoreductases (EC 1.-.-.-) > Acting on single donors with incorporation of molecular oxygen (oxygenases). The oxygen incorporated need not be derived from O2 (EC 1.13.-.-) > With incorporation of two atoms of oxygen (EC 1.13.11.-)
